mixed acid fermentation

Organism: Escherichia coli K-12 MG1655
Source: EcoCyc 27.1

Identifier: FERMENTATION-PWY
Synonyms: fermentation
Pathway class: Fermentation to Short-Chain Fatty Acids; Pyruvate Fermentation to Ethanol
Sub-pathways: hydrogen production V; pyruvate fermentation to (R)-lactate; pyruvate fermentation to ethanol I; pyruvate fermentation to acetate IV
Linked pathways: (R)-lactate -> excreted as lactic acid; succinate -> excreted as succinic acid; H2 -> excreted; formate -> excreted as formic acid; ethanol -> excreted; acetate -> excreted as acetic acid; phosphoenolpyruvate -> glycolysis I (from glucose 6-phosphate)
Evidence: experimental
References: PMID 2661531, 13382840

Summary:
Escherichia coli, a facultative anaerobe, is capable of mediating the mixed acid fermentation and thereby, in the absence of any of the exogenous electron acceptors that it can utilize (oxygen, fumarate, nitrate, nitrite, trimethylamine oxide, or dimethyl sulfoxide), able to grow on a variety of compounds including hexoses, hexitols, hexonic acids, and hexuronic acids.

E. coli ferments only when exogenous electron acceptors are not available. In the shift from exogenous electron-dependent growth to the mixed acid fermentation, pyruvate dehydrogenase is no longer synthesized. Instead, pyruvate formate-lyase, which cleaves pyruvate nonoxidatively to formate and acetyl-CoA, is made. Formate is excreted as formic acid. Some of the acetyl-CoA enters the remnant of the TCA cycle, which terminates at 2-oxoglutarate because 2-oxoglutarate dehydrogenase synthesis is repressed. In spite of such repression, all components of the TCA cycle and therefore its essential precursor metabolites, continue to be made by the now two arms of the cycle: one, leading to 2-oxoglutarate, still oxidatively, and the other, leading to succinate, now reductively. Succinate is excreted as succinic acid. The acetyl-CoA not needed for these purposes is metabolized via acetylphosphate to acetate, thereby generating ATP. The acetate so formed is excreted as acetic acid.

During the shift to the mixed acid fermentation, three additional enzymes are made: 1) a lactate dehydrogenase, which reduces pyruvate to lactate that is excreted as lactic acid; 2) an ethanol dehydrogenase, which reduces acetyl-CoA to acetaldehyde and subsequently to ethanol, which is excreted; 3) formic hydrogen lyase, which cleaves formate to CO2 and H2. The multiplicity of possible endproducts of fermentation with differing oxidation states and acidity permits E. coli to maintain redox balance and therefore to grow fermentatively on a broader range of substrates than would otherwise be possible. When growing on a more reduced substrate such as glucitol, greater quantities of more reduced endproducts such as ethanol, acetic acid, and lactic acid are produced; on more oxidized substrates such as glucuronate, more of the oxidized endproducts, succinic acid and formic acid, are made. Conversion of formate to H2 and CO2 is regulated by pH.

Review: Bock, A. and Sawers, G., Chapter 18: Fermentation, in

Reaction steps:
1. H+ + ADP + phosphoenolpyruvate => pyruvate + ATP (EC 2.7.1.40; PEPDEPHOS-RXN)
   enzyme: pyruvate kinase, encoded by pykA (b1854); cofactors: K+, Mg2+; activated by D-ribose 5-phosphate, AMP (allosteric), D-glucose 6-phosphate; inhibited by phosphate (noncompetitive); Km ADP 170 µM, phosphoenolpyruvate 100 µM; evidence: experimental, PMID 4890755, 122902, 193572. Note: The data from [PMID 173700] are for E. coli B.
   enzyme: pyruvate kinase, encoded by pykF (b1676); cofactors: K+, Mg2+; activated by PTSH-MONOMER (allosteric), Ca2+, fructose 1,6-bisphosphate (allosteric); inhibited by ATP, succinyl-CoA, GTP, Ca2+; evidence: experimental, PMID 4588693, 10751408. Note: The enzyme requires both divalent (Mg2+, Mn2+) and monovalent (K+) cations. The 5'-diphosphates of guanosine, inosine, uridine and cytidine can also serve as phospho acceptors [PMID 2379684, 4588693].
[pyruvate fermentation to acetate IV]
2. pyruvate + coenzyme A <=> formate + acetyl-CoA (EC 2.3.1.54; PYRUVFORMLY-RXN)
   enzyme: pyruvate formate-lyase, encoded by pflB (b0903) + grcA (b2579); evidence: experimental, PMID 11444864
   enzyme: pyruvate formate-lyase, encoded by pflB (b0903); inhibited by phosphinate (irreversible), oxygen (irreversible), methacrylate (irreversible); Km pyruvate 2370 µM; evidence: experimental, PMID 4615902. Note: A coupled optical assay was used to measure pyruvate formate-lyase activity in the forward and reverse directions. The pH optimum in the forward direction was 7.8-8.5. Product inhibition by formate was shown to be competitive with coenzyme A as the varied substrate and non-competitive with pyruvate as the varied substrate [PMID 4615902].   Steady-state kinetic constants for the recombinant, wild-type enzyme from E. coli JM101 and several site-directed mutants have been determined. The Km value for wild-type is shown here [PMID 17341838].
   enzyme: pyruvate formate-lyase, encoded by tdcE (b3114); evidence: experimental, PMID 9484901, 9657990. Note: TdcE is shows approximately equal activity with both 2-oxobutanoate and pyruvate as substrates [PMID 9484901].
[acetate and ATP formation from acetyl-CoA I]
3. phosphate + acetyl-CoA <=> acetyl phosphate + coenzyme A (EC 2.3.1.8; PHOSACETYLTRANS-RXN)
   enzyme: phosphate acetyltransferase, encoded by eutD (b2458); activated by pyruvate; Km acetyl phosphate 311.7 µM, coenzyme A 32.7 µM, acetyl-CoA 9.5 µM; evidence: experimental, PMID 21046341. Note: The acetyl-phosphate forming reaction is catalyzed at nearly 4-times lower rates that the acetyl-CoA forming reaction; however, differences in Km result in similar catalytic efficiency in both directions [PMID 21046341].
   enzyme: phosphate acetyltransferase, encoded by pta (b2297); activated by phosphoenolpyruvate, pyruvate; inhibited by ADP (noncompetitive), phosphoenolpyruvate, NADH (noncompetitive), ATP (noncompetitive), NADPH (noncompetitive), pyruvate, GTP, CTP, UTP, ITP, ADP-D-ribose; Km acetyl phosphate 900 µM, coenzyme A 67.2 µM, acetyl-CoA 44.9 µM, phosphate 2100 µM; evidence: experimental, PMID 21941, 6259116, 13535743, 20236319. Note: Purification and extensive characterization of the enzyme was reported from E. coli B [PMID 4312205, 4903502, 4305270].   The enzyme from E. coli K-12 has only recently been purified and characterized. The enzyme has an eight-fold lower kcat value for the acetylphosphate forming reaction. Km values for CoA and acetyl-CoA are S0.5 values rather than true Km values due to sigmoidal kinetics. Both pyruvate and phosphoenolpyruvate activate the enzyme in the direction of acetylphosphate synthesis and inhibit the enzyme in the direction of acetyl-CoA synthesis. The inhibitory effect of ATP and NADH is reversed in the presence of pyruvate or PEP [PMID 20236319].
4. acetyl phosphate + ADP <=> acetate + ATP (EC 2.7.2.15, 2.7.2.1; ACETATEKIN-RXN)
   enzyme: acetate kinase, encoded by ackA (b2296); cofactors: Mg2+; inhibited by p-chloromercuribenzoate; evidence: experimental, PMID 185218. Note: Purification of the enzyme was first described from E. coli strain 4157 [PMID 13221579].
   enzyme: acetate kinase, encoded by purT (b1849); Km ATP 77.4 µM, acetate 3680 µM; evidence: experimental, PMID 8117714. Note: The kinetic parameters shown here were determined at pH 8.0 [PMID 8117714].
5. phosphoenolpyruvate + hydrogen carbonate => phosphate + oxaloacetate (EC 4.1.1.31; PEPCARBOX-RXN)
   enzyme: phosphoenolpyruvate carboxylase, encoded by ppc (b3956); cofactors: Mg2+; activated by acetyl-CoA (allosteric), ppGpp, GTP (allosteric), fructose 1,6-bisphosphate (allosteric), laurate, dioxane, CDP, CMP, an alcohol, a long-chain fatty acid (allosteric); inhibited by L-aspartate (allosteric), citrate, (S)-malate (allosteric), phospholactate (competitive), (RS)-phosphomalate; Km phosphoenolpyruvate 190 µM, phosphoenolpyruvate 200 µM, hydrogen carbonate 500 µM, hydrogen carbonate 250 µM, phosphoenolpyruvate 160 µM, phosphoenolpyruvate 150 µM, hydrogen carbonate 100 µM; kcat phosphoenolpyruvate 150 /s; evidence: experimental, PMID 5324716, 14285262, 4883642, 4909168, 4924673, 4942722, 4551567, 4587123, 4618077, 779661, 795465, 6117328, 6097884, 4872182, 7040354, 29307493, 324807, 6986377, 7012114, 7030789, 2016273, 1765093, 7490260, 9249011, 9927652, 23128557. Note: Extensive kinetic and other studies have been performed with the enzymes from E. coli W and B [PMID 5340455, 4916484, 4917115, 4917116, 4921962, 4932977, 4552473, 4560418, 4564452, 4579422, 4578117, 4603166, 4609800, 4611477, 1108699, 324991, 332159, 335978, 346408, 361729, 370110, 42643, 6752131, 6368527, 6373747, 6326809].  The Ki for aspartate is 360 µM [PMID 7012114]. Kinetic properties from [PMID 1765093, 7490260] shown below were measured in the presence of 2 mM acetyl-CoA.
6. oxaloacetate + acetyl-CoA + H2O => H+ + citrate + coenzyme A (EC 2.3.3.3, 2.3.3.16, 2.3.3.1; CITSYN-RXN)
   enzyme: citrate synthase, encoded by gltA (b0720); activated by K+, ADP-D-ribose, acetyl-CoA (allosteric); inhibited by 2-oxoglutarate (allosteric), propanoyl-CoA, carboxymethyl-CoA, adenosine 3'-monophosphate (competitive), palmitoyl-CoA, NADH (allosteric), oxaloacetate (allosteric), 2-oxoglutarate (competitive), NAD+ (allosteric), ATP (competitive); Km acetyl-CoA 120 µM, oxaloacetate 26 µM, oxaloacetate 21 µM, acetyl-CoA 110 µM; kcat oxaloacetate 81 /s; evidence: experimental, PMID 3889909, 4382043, 16742424, 4291928, 11947025, 4359019, 1091285, 2277, 6339275, 6355385, 222408, 3276685, 3137924. Note: Purification of the enzyme from an unidentified E. coli strain [PMID 4900996] or E. coli B [PMID 4861588, 4867623, 4323232] has been reported.  Inhibition by NADH is pH-dependent [PMID 16742424, 4291928]; inhibition by NADH can be overcome by AMP [PMID 4291928] or K+ [PMID 222408]. Inhibition by NADH is competitive with the substrate acetyl-CoA [PMID 4359019].  Inhibition by 3'-AMP is competitive with acetyl-CoA [PMID 2277].
   follows step 2
7. citrate <=> cis-aconitate + H2O (EC 4.2.1.3; ACONITATEDEHYDR-RXN)
   enzyme: citrate hydro-lyase, encoded by acnB (b0118); cofactors: [4Fe-4S] iron-sulfur cluster; Km cis-aconitate 16 µM, citrate 11000 µM; evidence: experimental, PMID 10585860, 19116142, 8932712. Note: The enzyme shows weak positive cooperativity for isomerization of citrate, with a Hill coefficient of 1.229 [PMID 19116142].
   enzyme: citrate hydro-lyase (cis-aconitate-forming), encoded by acnA (b1276); cofactors: [4Fe-4S] iron-sulfur cluster; Km cis-aconitate 58 µM, citrate 1160 µM; evidence: experimental, PMID 7588761, 10585860, 19116142
8. cis-aconitate + H2O <=> D-threo-isocitrate (EC 4.2.1.3; ACONITATEHYDR-RXN)
   enzyme: D-threo-isocitrate hydro-lyase, encoded by acnB (b0118); cofactors: [4Fe-4S] iron-sulfur cluster; Km D-threo-isocitrate 51 µM, cis-aconitate 16 µM; evidence: experimental, PMID 10585860, 19116142, 8932712. Note: The enzyme shows weak negative cooperativity for isomerization of isocitrate, with a Hill coefficient of 0.727 [PMID 19116142].
   enzyme: D-threo-isocitrate hydro-lyase (cis-aconitate-forming), encoded by acnA (b1276); cofactors: [4Fe-4S] iron-sulfur cluster; Km D-threo-isocitrate 14 µM, cis-aconitate 58 µM; evidence: experimental, PMID 7588761, 10585860, 19116142. Note: The enzyme shows negative cooperativity for isomerization of isocitrate, with a Hill coefficient of 0.718 [PMID 19116142].
9. D-threo-isocitrate + NADP+ <=> NADPH + 2-oxoglutarate + CO2 (EC 1.1.1.42; ISOCITDEH-RXN)
   enzyme: isocitrate dehydrogenase, encoded by icd (b1136); cofactors: Mn2+; inhibited by phenylglyoxal, phosphoenolpyruvate (allosteric), oxaloacetate (competitive), glyoxylate (competitive), 3-oxalomalate (competitive); evidence: experimental, PMID 6329757
10. H+ + oxaloacetate + NADH <=> (S)-malate + NAD+ (EC 1.1.1.37; MALATE-DEH-RXN)
   enzyme: malate dehydrogenase, encoded by mdh (b3236); Km (S)-malate 2600 µM, NAD+ 260 µM, NADH 61 µM, oxaloacetate 40 µM, oxaloacetate 49 µM, oxaloacetate 56 µM; kcat oxaloacetate 931 /s; evidence: experimental, PMID 2993232, 7647229
   follows step 5
11. (S)-malate <=> fumarate + H2O (EC 4.2.1.2; FUMHYDR-RXN)
   enzyme: fumarase, encoded by fumE (b2929), fumD (b1675); evidence: experimental, PMID 27941785
   enzyme: fumarase C, encoded by fumC (b1611); inhibited by tungstate (competitive), citrate (competitive); Km fumarate 207 µM, (S)-malate 857 µM, (S)-malate 570 µM, fumarate 150 µM, fumarate 390 µM, (S)-malate 2940 µM; kcat (S)-malate 595.2 /s, (S)-malate 200 /s, fumarate 280 /s, fumarate 1149 /s; evidence: experimental, PMID 3282546, 8496960, 8909293, 14990798, 31514245, 12021453. Note: Purification to homogeneity of fumarase C was first reported from E. coli W [PMID 3291870, 1917897].
   enzyme: fumarase B, encoded by fumB (b4122); inhibited by superoxide; Km (S)-malate 300 µM, fumarate 320 µM; evidence: experimental, PMID 3282546, 8226748, 11849539, 23405168. Note: Purification of fumarase B from E. coli W has been described [PMID 3291870].  The midpoint potential of FumB at pH 8 is -283 mV [PMID 23405168].
   enzyme: fumarase A, encoded by fumA (b1612); cofactors: [4Fe-4S] iron-sulfur cluster; inhibited by Ag+, 2-hydroxy-3-nitropropionate, superoxide, Cd2+, Zn2+, Hg2+; Km fumarate 600 µM, (S)-malate 700 µM; kcat (S)-malate 3100 /s; evidence: experimental, PMID 3282546, 1329945, 8422384, 8226748, 8203917, 23405168. Note: Purification to homogeneity of fumarase A was first reported from E. coli W [PMID 1917897, 3291870].  Inhibition of fumarase A activity by Ag+, Hg2+, Cd2+, and Zn2+ is due to damage to the 4Fe-4S cluster [PMID 22344668].  The midpoint potential of FumA at pH 8 is -300 mV [PMID 23405168].
12. a menaquinol + fumarate [in] <=> a menaquinone + succinate [in] (EC 1.3.5.1; R601-RXN; location: inner membrane (sensu Gram-negative Bacteria))
   enzyme: fumarate reductase, encoded by frdD (b4151) + frdC (b4152) + frdB (b4153) + frdA (b4154); cofactors: [2Fe-2S] iron-sulfur cluster, [3Fe-4S] iron-sulfur cluster, [4Fe-4S] iron-sulfur cluster, FAD; inhibited by 2-n-heptyl-4-hydroxyquinoline-N-oxide (noncompetitive), a 2-alkyl-dinitrophenol derivative (competitive), a ubiquinol analogue (competitive), oxaloacetate, a 2-alkyl-dinitrophenol derivative (noncompetitive), malonate (competitive), pentachlorophenol (competitive); Km fumarate 5.4 µM, fumarate 20 µM, succinate 1.5 µM, succinate 550 µM; kcat fumarate 177 /s, succinate 14 /s, succinate 30 /s, fumarate 230 /s, succinate 15 /s, fumarate 250 /s; evidence: experimental, PMID 10833406, 3910107, 3285122, 796407, 14109218, 4574693, 3538014, 6754697
[pyruvate fermentation to ethanol I]
13. H+ + NADH + acetyl-CoA <=> NAD+ + coenzyme A + acetaldehyde (EC 1.2.1.10; ACETALD-DEHYDROG-RXN)
   enzyme: acetaldehyde dehydrogenase (acetylating), encoded by mhpF (b0351); inhibited by acetaldehyde (competitive); Km acetaldehyde 38000 µM, coenzyme A 90 µM, NAD+ 250 µM; kcat acetaldehyde 15.7 /s; evidence: computational, experimental, PMID 9098055, 23237860, 19915031, 24269999, 26384570
   enzyme: acetaldehyde dehydrogenase, encoded by adhE (b1241); activated by a thiol, 3-pyridinecarboxaldehyde adenine dinucleotide, NAD+; inhibited by AMP, ADP-D-ribose, AMP (competitive), guaiacol, benzaldehyde (competitive); Km acetaldehyde 5400 µM; evidence: experimental, PMID 6752127, 10612730, 10922373, 7033467, 17280641. Note: The data from [PMID 4301680] and [PMID 7034777] are for E. coli B using partially purified AdhE, and purified AdhE, respectively. Non-substrates included chloral, formaldehyde, benzaldehyde, and D,L-glyceraldehyde. The substrate butanal was 30-40% as active as acetaldehyde, and propanal was 60% as active [PMID 4301680].
   enzyme: acetaldehyde dehydrogenase, encoded by eutE (b2455); evidence: experimental, PMID 24269999, 26384570
   follows step 2
14. acetaldehyde + NADH + H+ <=> ethanol + NAD+ (EC 1.1.1.1; ALCOHOL-DEHYDROG-RXN)
   enzyme: ethanol dehydrogenase, encoded by adhP (b1478); inhibited by pyrazole (noncompetitive), 4-methylpyrazole (noncompetitive); Km ethanol 700 µM, acetaldehyde 30 µM; kcat acetaldehyde 163 /s, ethanol 68 /s; evidence: experimental, PMID 10406936
   enzyme: ethanol dehydrogenase, encoded by adhE (b1241); cofactors: Fe2+; activated by NAD+, 3-pyridinecarboxaldehyde adenine dinucleotide, a thiol; inhibited by benzaldehyde (competitive), ADP-D-ribose, Zn2+, guaiacol, AMP (competitive), AMP; Km ethanol 240000 µM; evidence: experimental, PMID 6752127, 10612730, 10922373, 7033467, 12783863, 17280641. Note: The data from [PMID 4301680] and [PMID 7034777] are for E. coli B using partially purified AdhE, and purified AdhE, respectively. Non-substrates included chloral, formaldehyde, benzaldehyde, and D,L-glyceraldehyde. The substrate butanal was 30-40% as active as acetaldehyde, and propanal was 60% as active [PMID 4301680].
[hydrogen production V]
15. H+ + formate => CO2 + H2 (FHLMULTI-RXN)
   enzyme: formate hydrogenlyase complex, encoded by hycD (b2722) + hycC (b2723) + hycF (b2720) + hycG (b2719) + hycB (b2724) + hycE (b2721) + fdhF (b4079); cofactors: bis(guanylyl molybdopterin cofactor), [4Fe-4S] iron-sulfur cluster; evidence: experimental, PMID 25157147, 20405029
[pyruvate fermentation to (R)-lactate]
16. H+ + NADH + pyruvate <=> NAD+ + (R)-lactate (EC 1.1.1.28; DLACTDEHYDROGNAD-RXN)
   enzyme: D-lactate dehydrogenase, encoded by ldhA (b1380); activated by pyruvate (allosteric), 2-oxobutanoate; inhibited by ATP, oxamate (mixed), oxamate (competitive), p-chloromercuriphenylsulfonate (competitive); Km pyruvate 7200 µM; kcat oxaloacetate 1100 /s, glyoxylate 100 /s, NADH 640 /s, pyruvate 410 /s; evidence: experimental, PMID 4297266, 2644194, 25401076, 776952, 6393891. Note: The E. coli B enzyme was purified and assayed [PMID 4297265, 4297266, 25401076].  In crude extracts, LdhA activity appears to be inhibited by nitrate and nitrite [PMID 776952].  Under higher pH conditions, the enzyme shows positive homotropic cooperativity [PMID 25401076].

Genes (37): pykA, pykF, pflB, grcA, tdcE, eutD, pta, ackA, purT, ppc, gltA, acnB, acnA, icd, mdh, fumE, fumC, fumB, fumD, fumA, frdD, frdC, frdB, frdA, mhpF, adhE, eutE, adhP, hycD, hycC, hycF, hycG, hycB, hycE, fdhF, ldhA, fdx
